slc39a8 (ZFIN:ZDB-GENE-050419-124)
Organism: Danio rerio
Type: Gene Ontology causal activity model

Annotated activities:
- slc39a8 acts causally upstream of or within zinc ion transport [PMID 16500426]
- slc39a8 has zinc ion transmembrane transporter activity [PMID 16500426]